Organism: Bos taurus
Type: enzyme
General function: Involved in calcium ion binding
Specific function: Appears to regulate cell growth through interactions with the extracellular matrix and cytokines. Binds calcium and copper, several types of collagen, albumin, thrombospondin, PDGF and cell membranes. There are two calcium binding sites; an acidic domain that binds 5 to 8 Ca(2+) with a low affinity and an EF-hand loop that binds a Ca(2+) ion with a high affinity.

Associated metabolites:
Copper

Protein: SPARC (gene SPARC, UniProt P13213, BMDBP01930)